Linuron
Oryzias latipes, Comparative Toxicogenomics Database, MeSH D008044

Linuron results in decreased expression of mRNA:
- CYP11B, GNRH-R2, HSD3B1 (PMID 24992288)

Effects on cell and tissue processes:
- Linuron affects blood circulation, in Embryonic Structures, Blood (PMID 24992288)
